MNXR164344: salicylate--[aryl-carrier protein] ligase

Reaction: diphosphate (MNXM11) + O-(S-2-hydroxybenzoylpantetheine-4'-phosphoryl)-L-serine residue (MNXM158841) + AMP (MNXM728294) = a [PchE non-ribosomal peptide synthase] (MNXM12589) + H(+) (MNXM1) + ATP (MNXM3) + salicylate (MNXM730078)
Mass and charge balanced.
Compounds:
- diphosphate (MNXM11; chebi:33019), HO7P2, charge -3, SMILES [H]OP(=O)([O-])OP(=O)([O-])[O-]
- O-(S-2-hydroxybenzoylpantetheine-4'-phosphoryl)-L-serine residue (MNXM158841; chebi:86462), C21H30N3O10PS*2, charge 0, SMILES [*]N[C@@H](COP(=O)(O)OCC(C)(C)[C@@H](O)C(=O)NCCC(=O)NCCSC(=O)C1=C(O)C=CC=C1)C([*])=O
- AMP (MNXM728294; chebi:456215), C10H12N5O7P, charge -2, SMILES NC1=NC=NC2=C1N=CN2[C@@H]1O[C@H](COP(=O)([O-])[O-])[C@@H](O)[C@H]1O
- a [PchE non-ribosomal peptide synthase] (MNXM12589; metacycM:PchE), C14H25N3O8PS*2, charge -1, SMILES [*]N[C@@H](COP(=O)([O-])OCC(C)(C)[C@@H](O)C(=O)NCCC(=O)NCCS)C([*])=O
- H(+) (MNXM1; mnx:PROTON), H, charge 1, SMILES [H+]
- ATP (MNXM3; chebi:30616), C10H12N5O13P3, charge -4, SMILES NC1=NC=NC2=C1N=CN2[C@@H]1O[C@H](COP(=O)([O-])OP(=O)([O-])OP(=O)([O-])[O-])[C@@H](O)[C@H]1O
- salicylate (MNXM730078; chebi:30762), C7H5O3, charge -1, SMILES O=C([O-])C1=C(O)C=CC=C1
EC numbers: 6.2.1.61 (salicylate--[aryl-carrier protein] ligase)

The same reaction in each source database:
- MetaCyc RXN-19470: salicylate + a [PchE non-ribosomal peptide synthase] + ATP => a salicyl-[PchE non-ribosomal peptide synthase] + AMP + diphosphate
